Organism: Homo sapiens
Source: Cellinker, location

Members (521):
- 2, ADCYAP1, ADIPOQ, ADM, ADM2, ADO, AGRP, AGT, AHSG, ALB, AMELX, AMELY, AMH, ANGPT1, ANGPT2, ANGPT4, ANGPTL1, ANGPTL2, ANGPTL3, ANGPTL4, ANGPTL7, APELA, APOB, APOD, APOE, APOO, AREG, ARTN, ASIP, AVP, B2M, BDNF, BMP10, BMP15, BMP2, BMP3, BMP4, BMP5, BMP6, BMP7, BMP8A, BMP8B, BPI, BTC, BTN1A1, C1QA, C3, C4A, C4B, C4BPA
- C5, CALCA, CALCB, CAMP, CCK, CCL1, CCL11, CCL13, CCL14, CCL15, CCL16, CCL17, CCL18, CCL19, CCL2, CCL20, CCL21, CCL22, CCL23, CCL24, CCL25, CCL26, CCL27, CCL28, CCL3, CCL3L1, CCL4, CCL4L1, CCL5, CCL7, CCL8, CCN1, CCN2, CCN3, CD40LG, CD59, CD5L, CEL, CFH, CGA, CLCF1, CNMD, CNTF, CNTN4, CNTN6, CORT, CRH, CRIPTO, CRLF1, CRP
- CSF1, CSF2, CSF3, CSH1, CTF1, CX3CL1, CXCL1, CXCL10, CXCL11, CXCL12, CXCL13, CXCL16, CXCL2, CXCL3, CXCL5, CXCL6, CXCL8, CXCL9, DBP, DEFB106B, DHH, DKK1, DKK2, DKK4, DRAXIN, EBI3, EDIL3, EDN1, EDN2, EDN3, EGF, ENHO, EPO, EREG, ETV5, F11, F12, F13A1, F2, F8, F9, FBLN1, FBLN2, FBN1, FCER2, FGA, FGB, FGF1, FGF10, FGF13
- FGF16, FGF17, FGF18, FGF19, FGF2, FGF20, FGF21, FGF22, FGF23, FGF3, FGF4, FGF5, FGF6, FGF7, FGF8, FGF9, FGG, FGL1, FLT1, FLT3LG, FRS3, FRZB, FSHB, FSTL5, GAL, GALP, GAS6, GAST, GCG, GDF1, GDF10, GDF11, GDF2, GDF3, GDF5, GDF6, GDF7, GDF9, GH1, GH2, GHRH, GHRL, GIP, GNRH1, GNRH2, GPC3, GRN, GRP, GUCA2A, GUCA2B
- HAPLN1, HCRT, HDC, HGF, HMGB1, HP, IAPP, IFNA10, IFNA13, IFNA14, IFNA16, IFNA17, IFNA2, IFNA21, IFNA4, IFNA5, IFNA6, IFNA7, IFNA8, IFNB1, IFNE, IFNG, IFNK, IFNL1, IFNL2, IFNL3, IFNW1, IGF1, IGF2, IGFBP4, IGFBP7, IGFBPL1, IGFL3, IGSF1, IGSF10, IHH, IL10, IL11, IL11RA, IL12A, IL12B, IL13, IL15, IL16, IL17A, IL17B, IL17C, IL17F, IL18, IL18BP
- IL19, IL1A, IL1B, IL1F10, IL1RN, IL2, IL20, IL21, IL22, IL23A, IL24, IL25, IL26, IL27, IL3, IL31, IL33, IL34, IL37, IL4, IL5, IL6, IL7, IL9, IMPG2, INHA, INHBA, INHBC, INHBE, INS, INSL3, INSL5, ITIH2, KISS1, KITLG, KLK3, KNG1, LACRT, LAIR2, LCN1, LCN2, LEAP2, LEFTY2, LEP, LGALS3, LGALS9, LHB, LIF, LIN7C, LINGO4
- LIPC, LPA, LRP1B, LTA, LTBP1, LTBP3, LTF, MBL2, MDK, MFGE8, MIA, MIF, MLN, MMP1, MMP12, MST1, MSTN, MT-RNR2, MUC2, MXRA5, NAMPT, NDP, NGF, NMB, NMS, NMU, NODAL, NPFF, NPNT, NPPA, NPPB, NPPC, NPS, NPVF, NPY, NR0B2, NRG1, NRG2, NRG3, NRG4, NRTN, NTF3, NTF4, NTN1, NTN3, NTN4, NTS, NXPH1, NXPH2, NXPH3
- OBP2A, OLFM2, ORM1, OSM, OSTN, OXT, PAM, PAPLN, PCSK9, PDAP1, PDGFA, PDGFB, PDGFC, PDGFD, PDX1, PDYN, PENK, PF4, PI16, PIP, PLA2G10, PLA2G2A, PLAT, PLAU, PLG, PLTP, PMCH, PNOC, POMC, POSTN, PPBP, PPY, PRL, PRLH, PROC, PROK1, PROK2, PROS1, PSAP, PSEN1, PSG4, PSG5, PSG6, PSG7, PSG9, PSPN, PTH, PTH2, PTHLH, PTMA
- PTN, PTPN6, PYY, QRFP, RARRES1, RARRES2, RBP4, REN, RETN, RGMA, RIMS2, RLN1, RLN2, RLN3, RNASE2, RSPO1, RSPO2, RSPO3, RSPO4, S100A10, S100A4, S100A8, S100A9, SAA1, SCEL, SCGB1A1, SCGB3A1, SCGB3A2, SCT, SCUBE2, SEMA3A, SEMA3B, SEMA3C, SEMA3D, SEMA3E, SEMA3F, SEMA3G, SERPINA1, SERPINA7, SERPINC1, SERPINE1, SERPINE2, SERPING1, SFRP2, SFRP5, SFTPD, SHBG, SLC6A8, SLC7A5, SLIT1
- SLIT2, SLIT3, SLITRK1, SLURP1, SLURP2, SNX14, SOCS2, SORBS1, SOST, SPARC, SPINK1, SPINT1, SPP1, SST, TAC1, TAC3, TAC4, TGFA, TGFB1, TGFB2, TGFB3, TGM2, THPO, TIMP1, TIMP2, TIMP3, TNF, TNFSF10, TNFSF9, TPSAB1, TREML4, TRH, TSHB, TSLP, TXLNA, TYK2, UCN, UCN2, UCN3, UTS2, UTS2B, VEGFA, VEGFB, VEGFC, VEGFD, VIP, VWF, WFIKKN2, WNT1, WNT10A
- WNT10B, WNT11, WNT16, WNT2, WNT2B, WNT3, WNT3A, WNT4, WNT5A, WNT5B, WNT6, WNT7A, WNT7B, WNT8A, WNT8B, WNT9A, WNT9B, XCL1, XCL2, ZG16B, ZPBP2

Category: Secreted